alpha-amino-acid esterase (EC 3.1.1.43): catalytic mechanism

alpha-amino acid ester hydrolases (AEHs) catalyse the hydrolysis and synthesis of esters and amides with an alpha-amino group. They can be used to acylate a beta-lactam using an ester as acyl donor without cleaving the beta-lactam nuclei, so the enzyme is suitable for generating widely used antibiotics such as ampicillin, amoxicillin, and the cephalosporins, cephadroxil and cephalexin.
Reference protein: Q6YBS3
Reaction: alpha-amino acid ester(1+) (CHEBI:83410) + water (CHEBI:15377) => alpha-amino acid zwitterion (CHEBI:78608) + hydron (CHEBI:15378) + alcohol (CHEBI:30879)

Catalytic residues:
- Tyr82 (Tyr82 in PDB 1mpx chain A, CATH 3.40.50.1820): electrostatic stabiliser
- Asp307 (Asp307 in PDB 1mpx chain A, CATH 3.40.50.1820): electrostatic stabiliser, increase basicity
- Tyr175 (Tyr175 in PDB 1mpx chain A, CATH 3.40.50.1820), main-N: electrostatic stabiliser
- Ser174 (Ser174 in PDB 1mpx chain A, CATH 3.40.50.1820): covalently attached, nucleofuge, nucleophile, proton acceptor, proton donor
- His340 (His340 in PDB 1mpx chain A, CATH 3.40.50.1820): proton acceptor, proton donor

Mechanism proposal 1 (rating 3 of 3): The catalytic mechanism for both hydrolysis and ester synthesis follows that of serine hydrolases. But during ester synthesis, instead of transferring the acyl group in the intermediate to a water molecule, the acyl group is transferred to a beta-lactam nuclei. His340 acts as a base to deprotonate Ser174 to allow its nucleophilic attack on the ester bond, forming an acylenzyme intermediate. His340 donates a proton to the leaving group. In hydrolysis, it activates a water molecule to restore the enzyme. Asp307 alters the pKa of the His340 to allow to act as an effective acid and base in the reaction. Backbone amide of Tyr175 and side chain of Tyr82 form the oxyanion hole to stabilise the transition state.
Step 1. His340 acts as a general base activating the Ser174 hydroxyl group for nucleophilic attack on the carbonyl carbon. The third component of this catalytic triad- Asp307 acts to increase the basicity of the histidine. The oxyanion intermediate formed is stabilized by the amide group of Tyr175 and the side chain of Tyr82.
Step 2. The tetrahedral intermediate collapses and an alcohol is eliminated.
Step 3. His340 activates water for nucleophilic attack and another oxyanion intermediate is formed.
Step 4. The tetrahedral intermediate collapses and Ser174 is eliminated.
Chemical components: bimolecular nucleophilic addition, intermediate terminated, overall product formed, native state of enzyme regenerated, unimolecular elimination by the conjugate base, overall reactant used, intermediate formation, proton transfer
References: The Sequence and Crystal Structure of the -Amino Acid Ester Hydrolase from Xanthomonas citri Define a New Family of -Lactam Antibiotic Acylases (PMID:12684501)
